Pathway figure: Proposed protective mechanism of XG on IL-1Beta-stimulated temporomandibular chondrocytes
Paper: Xanthan gum protects temporomandibular chondrocytes from IL-1β through Pin1/NF-κB signaling pathway. Fang Yuan, et al. Mol Med Rep. 2020 Aug;22(2):1129-1136. PMC7339445, F6
Text mining of the figure suggests these Homo sapiens genes: XG, IL1B, IL6, CCL2

Caption: Proposed protective mechanism of XG on IL-1β-stimulated temporomandibular chondrocytes. IL-1β increased the secretion of TNF-α and IL-6, as well as the expression of MCP-1, iNOS and MMPs, but reduced the expression of collagens. XG may reduce the IL-1β-induced effects by inhibiting the Pin1/NF-κB signaling pathway. XG, xanthan gum; IL, interleukin; TNF-α, tumor necrosis factor-α; MCP-1, monocyte chemoattractive protein-1; iNOS, inducible nitric oxide synthase; MMPs, matrix metalloproteinases; Pin1, peptidyl-prolyl isomerase 1; NF-κB, nuclear factor κB.
